# ARL4A
Organism: Homo sapiens
Identifier: P40617
Protein name: ADP-ribosylation factor-like protein 4A

Regulation collected from pathway and interaction resources:
CTNNB1 (Catenin beta-1) induces transcription of ARL4A [TFactS; PMID 12782598]
FOXP3 (Forkhead box protein P3) regulates transcription of ARL4A [HTRIdb; PMID 20554955]
Binding partners, no direction known: KPNA2 [HPRD, Lit-BM-17; PMID 10980193]

Intercellular roles and location: intracellular, plasma membrane